MNXR175227: adenosine 5'-phosphatase

Reaction: Ribonucleosides + phosphate = Ribonucleoside-Monophosphates + H2O
Not balanced or not checked.
Compounds:
- Ribonucleosides (MNXM681147; seedM:cpd28110), C5H9O4*, charge 0, SMILES [*][C@@H]1O[C@H](CO)[C@@H](O)[C@H]1O
- phosphate (MNXM9; chebi:43474), HO4P, charge -2, SMILES [H]OP(=O)([O-])[O-]
- Ribonucleoside-Monophosphates (MNXM737915; seedM:cpd28108), C5H8O7P*, charge -2, SMILES [*][C@@H]1O[C@H](COP(=O)([O-])[O-])[C@@H](O)[C@H]1O
- H2O (WATER; mnx:WATER), H2O, charge 0, SMILES [H]O[H]
EC numbers: 3.1.3.5 (5'-nucleotidase)

The same reaction in each source database:
- ModelSEED rxn18968 (adenosine 5'-phosphatase; 5'-AMP nucleotidase; 5'-AMPase; 5'-adenylic phosphatase; 5'-mononucleotidase; 5'-nucleotidase; 5'-ribonucleotide phosphohydrolase; 5-NUCLEOTID-RXN.c; AMP phosphatase; AMP phosphohydrolase; AMPase; IMP 5'-nucleotidase; UMPase; adenosine monophosphatase; snake venom 5'-nucleotidase; thimidine monophosphate nucleotidase; uridine 5'-nucleotidase): H2O + Ribonucleoside-Monophosphates = Phosphate + Ribonucleosides
- ModelSEED rxn18969 (adenosine 5'-phosphatase; 5'-AMP nucleotidase; 5'-AMPase; 5'-adenylic phosphatase; 5'-mononucleotidase; 5'-nucleotidase; 5'-ribonucleotide phosphohydrolase; 5-NUCLEOTID-RXN.p; AMP phosphatase; AMP phosphohydrolase; AMPase; IMP 5'-nucleotidase; UMPase; adenosine monophosphatase; snake venom 5'-nucleotidase; thimidine monophosphate nucleotidase; uridine 5'-nucleotidase): H2O + Ribonucleoside-Monophosphates = Phosphate + Ribonucleosides
